Organism: Arabidopsis thaliana
Source: PlantGSEA

Genes (159):
AT1G13640, AT4G21020, NAC3, PHOT2, LSF1, AT5G44310, BEH1, CRY2, AT2G41890, STO, Fes1B, AT3G47250, AT1G03520, AT5G45310, ESP, GASA6, UMAMIT33, AT5G22310, AT5G52450, AT5G39590, AT1G25520, AT4G25020, AT3G17520, AT14A, AT5G59130,
AT2G29300, BCDH BETA1, AT2G38000, AGP30, KCS16, HFR1, AT4G16330, CRF10, AT3G53950, JAL33, AT3G56080, GIL1, AT1G12990, SWEET4, PKS2, AT1G30690, AT1G29430, AT2G25200, IGMT4, ATTPS6, DAC, GPDHp, AT4G31450, PIP2E, DML1,
NFU3, AT3G16800, NPC6, RAD51C, DGR2, UGT71C4, TCP24, GRF9, COR27, OFP15, HTA7, AT1G05510, ELF4-L4, AT3G53250, ATH1, GSK1, PDF2.1, TPPH, AT3G01690, AT2G28490, FBA5, HAI2, ARABIDILLO-1, AT3G21650, PRR3,
AT1G05140, DELTA-TIP, BGAL10, AT1G49740, DELTA-VPE, THI2.2, SEP4, AT1G62030, AT1G66130, AT5G12440, AtMT4b, AT2G37870, HSFA6A, PHT4;1, ABA2, RLP13, AT5G23920, SEX1, AT5G19500, SQS2, HAT3, TLP2, MDAR4, CYP72A11, SCPL13,
ARASP, ETC2, PEPKR1, HB-7, ATAUX2-11, AT2G33390, AT1G54870, AT1G61900, USPL1, AT5G01075, AT3G01310, AT1G02700, AT4G38690, AT1G27690, AT5G07950, AT3G62370, AT3G05640, LTI65, NIK1, AT1G75770, AT2G39400, AT1G62510, IAA18, PGRL1B, AT2G33830,
HSF3, AT2G21830, WNK1, AT2G44660, TKPR2, AT1G50575, CHUP1, AT5G65490, PrfB3, CDC2, DYL1, CYCP1;1, AT5G01300, TCP14, JMJD5, ATB' DELTA, UBC2, CPK9, AT1G62290, AT5G47610, AGL20, AT3G62550, AT5G05100, AT4G14270, AT5G44260,
AT5G06270, NPSN12, AT5G57345, ARR9, CYP72A15, AT5G19030, AT2G25890, AT5G57040, AT3G18930

Gene list: LEGNAIOLI_TOC1-OX/WT_DN
Decreased genes  in TOC1-ox compared with WT (Table S1 PubmedID:19816401)
Collection: Literature
